transcriptional regulator PrtR (prtR, PA0611)

Organism: Pseudomonas aeruginosa PAO1
Location: Cytoplasmic
General function: negative regulation of secondary metabolite biosynthetic process
Specific function: sequence-specific DNA binding, DNA binding

Gene Ontology
Function: sequence-specific DNA binding; DNA binding
Process: negative regulation of secondary metabolite biosynthetic process